# Oxct1, 3-oxoacid CoA transferase 1 (Rattus norvegicus)

Lipid-related gene in the LIPID MAPS Proteome Database (LMP013641). Gene ID 690163. UniProt B2GV06.

Synonyms: SCOT;
Map Location: 2q16
EC Number: 2.8.3.5
Catalytic Activity: Succinyl-CoA + a 3-oxo acid = succinate + a 3- oxoacyl-CoA. {ECO:0000250 UniProtKB:P55809, ECO:0000255 PROSITE- ProRule:PRU10034}.
Function: Key enzyme for ketone body catabolism. Transfers the CoA moiety from succinate to acetoacetate. Formation of the enzyme-CoA intermediate proceeds via an unstable anhydride species formed between the carboxylate groups of the enzyme and substrate (By similarity)
Pathway: Ketone metabolism; succinyl-CoA degradation; acetoacetyl- CoA from succinyl-CoA: step 1/1
Similarity: Belongs to the 3-oxoacid CoA-transferase family
Subcellular Location: Mitochondrion matrix .
Subunit: Homodimer
KEGG pathways: Butanoate metabolism; Synthesis and degradation of ketone bodies; Valine, leucine and isoleucine degradation
Reactome pathways: Fatty acid, triacylglycerol, and ketone body metabolism; Ketone body metabolism; Metabolism; Metabolism of lipids and lipoproteins; Utilization of Ketone Bodies
GO function: 3-oxoacid CoA-transferase activity (IDA); protein homodimerization activity (IDA)
GO process: adipose tissue development (IEP); brain development (IEP); cellular ketone body metabolic process (IEP); heart development (IEP); ketone body catabolic process (IEA); ketone catabolic process (IEA); positive regulation of insulin secretion involved in cellular response to glucose stimulus (IMP); response to activity (IEP); response to drug (IEP); response to ethanol (IEP); response to hormone (IEP); response to nutrient (IEP); response to starvation (IEP)
GO component: mitochondrion (IDA)
Domains: 3-oxoacid CoA-transferase, subunit A; 3-oxoacid CoA-transferase, subunit B; 3-oxoacid_CoA-transferase; Coenzyme A transferase active site; Coenzyme A transferase binding site; Coenzyme A transferase family I